Pathway figure: Pathways involved in ascorbic acid biosynthesis and regeneration in plants and their interaction with other metabolic networks
Paper: Exploring the impact of wounding and jasmonates on ascorbate metabolism. Walter P. Suza, et al. Plant Physiol Biochem. ;48(5):337-350. PMC2880922, F1

Caption: Pathways involved in ascorbic acid biosynthesis and regeneration in plants and their interaction with other metabolic networks. The pathways shown are: the mannose/galactose (Man/Gal) route, the gulose (Gul) shunt, the galacturonase (GalU) pathway, and the myo-inositol (MI) route [reviewed in ]. The proposed “VTC2 cycle” [] is also shown. This cycle that links photosynthesis, ascorbate and cell wall biosynthesis was proposed based on the fact that VTC2 is able to use glucose-1 phosphate and GDP-D-glucose as substrates and also on the existence of a GDP-D-mannose-2′-epimerase activity in plants. A purple acid phosphatase with phytase activity has been shown to channel phytate to the MI pathway to ascorbate [], while VTC4 has been shown to also use L-myo-inositol-1 phosphate and contribute to both myo-inositol and ascorbate metabolisms[]. Genes encoding enzymes highlighted in red are induced in response to MeJA or wounding according to data from Genevestigator and results herein and []. As indicated by the gray minus symbol, multiple genes in the Man/Gal route are negatively regulated by AMRI (ascorbic acid mannose pathway regulator 1), an F-box containing protein []. Intermediates highlighted in green that participate in the Man/Gal and MI pathways are also involved in the biosynthesis of cell wall components, while dehydroascorbate is the precursor of tartaric, oxalic and threonic acids. Enzymes: 1 phosphoglucose isomerase (EC 5.3.1.9); 2 phosphomannose isomerase (PMI, EC 5.1.3.1.8); 3 phosphomannose mutase (PMM, EC 5.4.2.8); 4 GDP-mannose pyrophosphorylase (VTC1, EC 2.7.7.13); 5 GDP-mannose,3′,5′-epimerase (GME, EC 5.1.3.18); 6 GDP-galactose phosphorylase (VTC2, EC 2.7.7. B2); 7 L-galactose-1-P phosphatase (VTC4); 8 L-galactose dehydrogenase (GalDH, EC 1.1.1.48); 9 L-galactono-1,4-lactone dehydrogenase (GLDH, EC 1.3.2.3); 10 D-galacturonate reductase (GalUR); 11 aldonolactonase (EC 3.1.1.17); 12 GDP-mannose-2′-epimerase; 13 inositol phosphate phosphatase (EC 3.1.3.25); 14 myo-inositol oxygenase (MIOX, EC 1.13.99.1); 15 glucuronate reductase (GlcUR, EC 1.1.1.19); 16 glucuronolactonase (GNL, EC 3.1.1.19); 17 L-gulono-1,4-lactone oxidase (GLOase, EC 1.1.3.8); 18 dehydroascorbate reductase (DHAR, EC 1.8.5.1). Where omitted EC number have not been assigned.
